MNXR131956: hyaluronan synthase

Reaction: UDP + N-Acetyl-beta-D-glucosaminyl-(1-4)-beta-D-glucuronosyl-(1-3)-N-acetyl-beta-D-glucosaminyl-(1-4)-(nascent hyaluronan) = UDP-N-acetyl-alpha-D-glucosamine + beta-D-Glucuronosyl-(1-3)-N-acetyl-beta-D-glucosaminyl-(1-4)-(nascent hyaluronan)
Not balanced or not checked.
Compounds:
- UDP (MNXM1102128; chebi:58223), C9H11N2O12P2, charge -3, SMILES O=C1C=CN([C@@H]2O[C@H](COP(=O)([O-])OP(=O)([O-])[O-])[C@@H](O)[C@H]2O)C(=O)N1
- N-Acetyl-beta-D-glucosaminyl-(1-4)-beta-D-glucuronosyl-(1-3)-N-acetyl-beta-D-glucosaminyl-(1-4)-(nascent hyaluronan) (MNXM168446; sabiorkM:28712)
- UDP-N-acetyl-alpha-D-glucosamine (MNXM1104529; chebi:57705), C17H25N3O17P2, charge -2, SMILES CC(=O)N[C@H]1[C@@H](OP(=O)([O-])OP(=O)([O-])OC[C@H]2O[C@@H](N3C=CC(=O)NC3=O)[C@H](O)[C@@H]2O)O[C@H](CO)[C@@H](O)[C@@H]1O
- beta-D-Glucuronosyl-(1-3)-N-acetyl-beta-D-glucosaminyl-(1-4)-(nascent hyaluronan) (MNXM167294; sabiorkM:28713)
EC numbers: 2.4.1.212 (hyaluronan synthase)

The same reaction in each source database:
- SABIO-RK 13336: UDP-N-acetyl-D-glucosamine + beta-D-Glucuronosyl-(1-3)-N-acetyl-beta-D-glucosaminyl-(1-4)-(nascent hyaluronan) = UDP + N-Acetyl-beta-D-glucosaminyl-(1-4)-beta-D-glucuronosyl-(1-3)-N-acetyl-beta-D-glucosaminyl-(1-4)-(nascent hyaluronan)
